Organism: Oryza sativa

Steps:

Step 1: chlorophyllide a+phytyl-PP->chlorophyll a+diphosphate
chlorophyllide a + phytyl-PP => chlorophyll a + PPi
Location: plastid stroma
Enzyme or catalyst: chlorophyll synthetase (LOC_OS05G28200.1) (CHLG), chlorophyll synthetase activity (EC 2.5.1.62)
Chlorophyllide a is combined with phytyl-PP by enzymatic activity of chlorophyll synthetase to create chlorophyll a.
Where:
  phytyl-PP = (E)-3,7,11,15-tetramethylhexadec-2-en-1-yl diphosphate
Follows, from another pathway: 7-hydroxy-chlorophyll a+H2O+NADP+->chlorophyll a+O2+NADPH

Members (1): CHLG

Pathway: Chlorophyll a biosynthesis I
Plant Reactome R-OSA-1119412

Parent pathway: Cofactor biosyntheses

chlorophyll a biosynthesis I
Developed by Gramene.org